tRNA charging in Escherichia coli str. K-12 substr. MG1655
Subsystem of iAF1260b, a genome-scale metabolic model of Escherichia coli str. K-12 substr. MG1655. It holds 22 reactions and 24 genes.
The model file names no subsystems; reactions are grouped by the subsystem or pathway that their identifiers have in BiGG, VMH, KEGG or MetaCyc, so a group may be only a fragment of its pathway.

1. Alanyl-tRNA synthetase, EC 6.1.1.7
   L-Alanine + ATP + TRNA(Ala) -> L-Alanyl-tRNA(Ala) + AMP + Diphosphate  (cytosol)
   Genes: alaS [b2697]

2. Arginyl-tRNA synthetase, EC 6.1.1.19
   L-Arginine + ATP + TRNA(Arg) -> AMP + L-Arginyl-tRNA(Arg) + Diphosphate  (cytosol)
   Genes: argS [b1876]

3. Asparaginyl-tRNA synthetase, EC 6.1.1.22
   L-Asparagine + ATP + TRNA Asn -> AMP + L-Asparaginyl-tRNA(Asn) + Diphosphate  (cytosol)
   Genes: asnS [b0930]

4. Aspartyl-tRNA synthetase, EC 6.1.1.12, 6.1.1.23
   L-Aspartate + ATP + TRNA(Asp) -> AMP + L-Aspartyl-tRNA(Asp) + Diphosphate  (cytosol)
   Genes: aspS [b1866]

5. Cysteinyl-tRNA synthetase, EC 6.1.1.16, 6.1.1.15
   ATP + L-Cysteine + TRNA(Cys) -> AMP + L-Cysteinyl-tRNA(Cys) + Diphosphate  (cytosol)
   Genes: cysS [b0526]

6. Glutaminyl-tRNA synthetase, EC 6.1.1.18
   ATP + L-Glutamine + TRNA(Gln) -> AMP + L-Glutaminyl-tRNA(Gln) + Diphosphate  (cytosol)
   Genes: glnS [b0680]

7. Glycyl-tRNA synthetase, EC 6.1.1.14
   ATP + Glycine + TRNA(Gly) -> AMP + Glycyl-tRNA(Gly) + Diphosphate  (cytosol)
   Genes: glyS [b3559] and glyQ [b3560]

8. Histidyl-tRNA synthetase, EC 6.1.1.21
   ATP + L-Histidine + TRNA(His) -> AMP + L-Histidyl-tRNA(His) + Diphosphate  (cytosol)
   Genes: hisS [b2514]

9. Isoleucyl-tRNA synthetase, EC 6.1.1.5
   ATP + L-Isoleucine + TRNA(Ile) -> AMP + L-Isoleucyl-tRNA(Ile) + Diphosphate  (cytosol)
   Genes: ileS [b0026]

10. Leucyl-tRNA synthetase, EC 6.1.1.4
   ATP + L-Leucine + TRNA(Leu) -> AMP + L-Leucyl-tRNA(Leu) + Diphosphate  (cytosol)
   Genes: leuS [b0642]

11. Methionyl-tRNA synthetase, EC 6.1.1.10
   ATP + L-Methionine + TRNA(Met) -> AMP + L-Methionyl-tRNA (Met) + Diphosphate  (cytosol)
   Genes: metG [b2114]

12. Methionyl-tRNA formyltransferase, EC 2.1.2.9
   10-Formyltetrahydrofolate + L-Methionyl-tRNA (Met) -> N-Formylmethionyl-tRNA + H+ + 5,6,7,8-Tetrahydrofolate  (cytosol)
   Genes: fmt [b3288]

13. Lysyl-tRNA synthetase, EC 6.1.1.6
   ATP + L-Lysine + TRNA(Lys) -> AMP + L-Lysine-tRNA (Lys) + Diphosphate  (cytosol)
   Genes: lysS [b2890] or lysU [b4129]

14. Phenylalanyl-tRNA synthetase, EC 6.1.1.20
   ATP + L-Phenylalanine + TRNA(Phe) -> AMP + L-Phenylalanyl-tRNA(Phe) + Diphosphate  (cytosol)
   Genes: pheT [b1713] and pheS [b1714]

15. Prolyl-tRNA synthetase, EC 6.1.1.15
   ATP + L-Proline + TRNA(Pro) -> AMP + Diphosphate + L-Prolyl-tRNA(Pro)  (cytosol)
   Genes: proS [b0194]

16. Seryl-tRNA synthetase, EC 6.1.1.11
   ATP + L-Serine + TRNA(Ser) -> AMP + Diphosphate + L-Seryl-tRNA(Ser)  (cytosol)
   Genes: serS [b0893]

17. Seryl-tRNA synthetase (selenocystein), EC 6.1.1.11
   ATP + L-Serine + TRNA(SeCys) -> AMP + Diphosphate + L-Seryl-tRNA(Sec)  (cytosol)
   Genes: serS [b0893]

18. Selenocysteine synthase, EC 2.9.1.1
   Selenophosphate + L-Seryl-tRNA(Sec) -> H+ + Phosphate + L-Selenocysteinyl-tRNA(Sec)  (cytosol)
   Genes: selA [b3591]

19. Tryptophanyl-tRNA synthetase, EC 6.1.1.2
   ATP + TRNA(Trp) + L-Tryptophan -> AMP + Diphosphate + L-Tryptophanyl-tRNA(Trp)  (cytosol)
   Genes: trpS [b3384]

20. Tyrosyl-tRNA synthetase, EC 6.1.1.1
   ATP + TRNA(Tyr) + L-Tyrosine -> AMP + Diphosphate + L-Tyrosyl-tRNA(Tyr)  (cytosol)
   Genes: tyrS [b1637]

21. Valyl-tRNA synthetase, EC 6.1.1.9
   ATP + TRNA(Val) + L-Valine -> AMP + Diphosphate + L-Valyl-tRNA(Val)  (cytosol)
   Genes: valS [b4258]

22. Threonyl-tRNA synthetase, EC 6.1.1.3
   ATP + L-Threonine + TRNA(Thr) -> AMP + Diphosphate + L-Threonyl-tRNA(Thr)  (cytosol)
   Genes: thrS [b1719]

Genes: alaS, argS, asnS, aspS, cysS, fmt, glnS, glyS, glyQ, hisS, ileS, leuS, metG, lysS, lysU, pheT, pheS, proS, selA, serS, trpS, tyrS, valS, thrS